Shibeko2012 - Model of IIa generation (BioModels MODEL1808150001)

Mathematical model of blood coagulation investigating the effects of varied rFVIIa and TF concentration.
Publication: Unifying the mechanism of recombinant FVIIa action: dose dependence is regulated differently by tissue factor and phospholipids. | Shibeko AM, Woodle SA, Lee TK, Ovanesov MV | Blood , 7/ 2012 , Volume 120 , Issue 4 , pages: 891-899 , PubMed ID: 22563088 | Office of Blood Research and Review, Center for Biologics Evaluation and Research, United States Food and Drug Administration, Bethesda, MD 20892, USA. | Recombinant factor VIIa (rFVIIa) is used for treatment of hemophilia patients with inhibitors, as well for off-label treatment of severe bleeding in trauma and surgery. Effective bleeding control requires supraphysiological doses of rFVIIa, posing both high expense and uncertain thrombotic risk. Two major competing theories offer different explanations for the supraphysiological rFVIIa dosing requirement: (1) the need to overcome competition between FVIIa and FVII zymogen for tissue factor (TF) binding, and (2) a high-dose-requiring phospholipid-related pathway of FVIIa action. In the present study, we found experimental conditions in which both mechanisms contribute simultaneously and independently to rFVIIa-driven thrombin generation in FVII-deficient human plasma. From mathematical simulations of our model of FX activation, which were confirmed by thrombin-generation experiments, we conclude that the action of rFVIIa at pharmacologic doses is dominated by the TF-dependent pathway with a minor contribution from a phospholipid-dependent mechanism. We established a dose-response curve for rFVIIa that is useful to explain dosing strategies. In the present study, we present a pathway to reconcile the 2 major mechanisms of rFVIIa action, a necessary step to understanding future dose optimization and evaluation of new rFVIIa analogs currently under development.

Format: SBML (L2V4)

Annotations: isDescribedBy (1 statement); PubMed 22563088; isVersionOf (1 statement); Gene Ontology blood coagulation